Chemokines
organism not stated, Comparative Toxicogenomics Database, MeSH D018925

Effects on cell and tissue processes:
- SERPINC1 protein inhibits the reaction [Chemokines results in increased positive regulation of neutrophil chemotaxis], in Neutrophils (PMID 11801740)
